Organism: Homo sapiens

Regulation collected from pathway and interaction resources:
ATM (Serine-protein kinase ATM) acts on [this gene product] [SPIKE; PMID 17525332]
AR (Androgen receptor) regulates transcription of [this gene product] [HTRIdb; PMID 20610535]
FOXP3 (Forkhead box protein P3) regulates transcription of [this gene product] [HTRIdb; PMID 20554955]
Binding partners, no direction known: APC [SPIKE; PMID 20936779]; PNN [HPRD, Lit-BM-17; PMID 14578391]

Intercellular roles and location: intracellular, transmembrane, transmembrane predicted

Target: PNISR
Identifier: Q8TF01
Protein name: Arginine/serine-rich protein PNISR